MNXR116230: s-triazine hydrolase

Reaction: atrazine-desethyl-2-hydroxy (MNXM14249) + H(+) (MNXM1) + chloride (MNXM735978) = deethylatrazine (MNXM5709) + H2O (WATER)
Mass and charge balanced.
Compounds:
- atrazine-desethyl-2-hydroxy (MNXM14249; chebi:83463), C6H11N5O, charge 0, SMILES CC(C)NC1=NC(O)=NC(N)=N1
- H(+) (MNXM1; mnx:PROTON), H, charge 1, SMILES [H+]
- chloride (MNXM735978; chebi:17996), Cl, charge -1, SMILES [Cl-]
- deethylatrazine (MNXM5709; chebi:28212), C6H10ClN5, charge 0, SMILES CC(C)NC1=NC(N)=NC(Cl)=N1
- H2O (WATER; mnx:WATER), H2O, charge 0, SMILES [H]O[H]

The same reaction in each source database:
- MetaCyc R463-RXN (s-triazine hydrolase): deethylatrazine + H2O = H+ + 2-hydroxy-4-isopropylamino-6-amino-s-triazine + chloride
- ModelSEED rxn20727 (s-triazine hydrolase; R463-RXN.c): H2O + Deethylatrazine = H+ + Cl- + 2-hydroxy-4-isopropylamino-6-amino-s-triazine
